Text mining of the figure suggests these Homo sapiens genes: RHOA, JAK2, PTEN, STAT3, BDNF, GPR19, GPX1, SIRT1, PDK4, CPT1B, LPL

Caption: Adropin regulates multiple signaling pathways. Adropin can upregulate the expression of eNOS through the VEGFR2/PI3K/AKT or VEGFR2/c-Src/ERK1/2 pathway, increase the release of NO, and improve endothelial cell function. Adropin can also reduce endothelial cell permeability by inhibiting the ROCK/MLC2 signaling pathway. Adropin can inhibit endothelial calcification by suppressing the JAK/STAT3 signaling pathway. Adropin may alleviate atherosclerosis by inhibiting EndoMT through the TGF-β/Smad2/3 signaling pathway. Adropin downregulates PTEN through the Notch signaling pathway and may increase the basal level of PI3K to increase insulin-induced AKT phosphorylation. Adropin can regulate the function of brain cells by modulating the NB3/Notch1 and AKT/CREB/BDNF pathways. Adropin can improve liver function by activating the Nrf2 pathway to reduce oxidative stress. Adropin also improves fat metabolism by regulating LPL via the cAMP/PKA and PLC/IP3/PKC pathways. In addition, Adropin reduces the expression of PGC-1α by inhibiting SIRT1, thereby downregulating Cpt1b and Pdk4 to regulate glucose oxidation. AKT, protein kinase B; α-SMA, alpha-smooth muscle actin; AMPK, AMP-activated protein kinase; BDNF, brain-derived neurotrophic factor; cAMP, cyclic adenosine monophosphate; CREB, cyclic AMP response element-binding protein; eNOS, endothelial nitric oxide synthase; ERK, extracellular signal-regulated kinase; EndoMT, endothelial-mesenchymal transition; GPR19, G-protein coupled receptor 19; IP3, inositol trisphosphate;JAK, Janus kinase; LPL, lipoprotein lipase; MLC2, myosin light chain kinase; NB3, contactin 6;Nrf2,nuclear factor erythroid 2-related factor 2; PI3K, phosphatidylinositol-3 kinase; PDH, pyruvate dehydrogenase; PDK4, pyruvate dehydrogenase kinase 4; PKC, protein kinase C; PLC, phospholipase C; PTEN, phosphatase and tensin homolog; PKA, protein kinase A; PGC-1α,peroxisome proliferator-activated receptor-gamma coactivator-1alpha; RhoA, ras homolog gene family member A; SIRT1, sirtuin 1; STAT3,signal transducer and activator of transcription 3; TGF-β, transforming growth factor beta
Paper: Adropin: a key player in immune cell homeostasis and regulation of inflammation in several diseases. Junmin Wang, et al. Front Immunol. 2025;16(NA). PMC11790448, F1
Pathway figure: Adropin regulates multiple signaling pathways
